Regulation of heart contraction enabled by sgo1 Drer
GO-CAM causal activity model. Organism: Danio rerio.

Activities:
1. activity of sgo1 [PMID 35275424]
   is causally upstream of or within regulation of heart contraction [PMID 35275424]

2. activity of sgo1 [PMID 35275424]
   is causally upstream of or within homeostasis of number of retina cells [PMID 35275424]

3. activity of sgo1 [PMID 35275424]
   is causally upstream of or within retinal pigment epithelium development [PMID 35275424]

Gene products: sgo1